Organism: Escherichia coli (strain K12 / MC4100 / BW2952)

Sub-pathway: UMP from uracil
Step 1 of 1: Uracil phosphoribosyltransferase, gene upp (BWG_2262), UniProt C4ZX73, EC 2.4.2.9
  UMP + diphosphate = 5-phospho-alpha-D-ribose 1-diphosphate + uracil [RHEA:13017]
  Cofactors: Mg(2+)
  Regulation: Allosterically activated by GTP.
  Function: Catalyzes the conversion of uracil and 5-phospho-alpha-D-ribose 1-diphosphate (PRPP) to UMP and diphosphate.
  Evidence for the pathway: by sequence model

Pathway: UMP biosynthesis via salvage pathway (pyrimidine metabolism) in Escherichia coli (strain K12 / MC4100 / BW2952).
